# ferric iron-binding periplasmic protein HitA (hitA, PA4687)

Organism: Pseudomonas aeruginosa PAO1
Location: Periplasmic
General function: ferric iron transport

## Gene Ontology
Component: extracellular space
Process: ferric iron transport